baicalein metabolism

Source: MetaCyc pathway diagram

Identifier: PWY-7212

Processes:
1. O2 + chrysin + NADPH + 2 H+ => NADP+ + baicalein + H2O
2. baicalein + UDP-α-D-glucuronate => UDP + baicalin + H+
   catalysed by: baicalein 7-O-glucuronosyltransferase
3. H2O + baicalin => baicalein + D-glucopyranuronate
   catalysed by: baicalin-β-D-glucuronidase; baicalin β-D-glucuronidase (inhibited by Fe3+)
4. baicalein + UDP-α-D-glucose => baicalein 7-O-β-D-glucoside + UDP + H+
   catalysed by: flavonoid 7-O-glucosyltransferase
